MNXR172525: xyloglucan-specific endo-beta-1,4-glucanase

Reaction: XLLG + 2-chloro-4-nitrophenol = XLLG-beta-CNP + H2O
Not balanced or not checked.
Compounds:
- XLLG (MNXM1099973; sabiorkM:30550)
- 2-chloro-4-nitrophenol (MNXM165876; chebi:208164), C6H4ClNO3, charge 0, SMILES O=[N+]([O-])C1=CC(Cl)=C(O)C=C1
- XLLG-beta-CNP (MNXM1099974; sabiorkM:30551)
- H2O (WATER; mnx:WATER), H2O, charge 0, SMILES [H]O[H]
EC numbers: 3.2.1.151 (xyloglucan-specific endo-beta-1,4-glucanase)

The same reaction in each source database:
- SABIO-RK 14691: H2O + XLLG-beta-CNP = 2-Chloro-4-nitrophenol + XLLG
